# sulfopropanediol 3-dehydrogenase
KEGG ortholog K15509
Symbol: hpsN
EC: 1.1.1.308

Reactions catalysed
(R)-2,3-Dihydroxypropane-1-sulfonate + 2 NAD+ + H2O <=> (2R)-3-Sulfolactate + 2 NADH + 2 H+ (R09545)

Pathways
Sulfoquinovose metabolism (map00566)
Metabolic pathways (map01100)

Functional classification
Enzymes > 1. Oxidoreductases > 1.1  Acting on the CH-OH group of donors > 1.1.1  With NAD+ or NADP+ as acceptor > 1.1.1.308  sulfopropanediol 3-dehydrogenase

Cross-references
COG: COG0141

References
Mayer J et al. 2,3-Dihydroxypropane-1-sulfonate degraded by Cupriavidus pinatubonensis JMP134: purification of dihydroxypropanesulfonate 3-dehydrogenase. Microbiology 156:1556-64 (2010) PMID:20150239
